Organism: Homo sapiens

Regulation collected from pathway and interaction resources:
- MAPK8 (Mitogen-activated protein kinase 8) inhibits [this gene product] [PhosphoSite, SIGNOR; PMID 30333228]
- AR (Androgen receptor) induces transcription of [this gene product] [ExTRI, NTNU.Curated; PMID 16492776]
- hsa-miR-124-3p targets the mRNA of [this gene product] [miRTarBase; PMID 32428870]
- hsa-miR-330-5p targets the mRNA of [this gene product] [miRTarBase; PMID 34993722]
- Phosphorylation at Ser548 by MAPK8 [PhosphoSite, SIGNOR; PMID 30333228]
- Binding partners, no direction known: GHITM [HINT, InnateDB; PMID 21903422, 33961781]; MYD88 [HINT, IntAct, Lit-BM-17; PMID 17258210, 26592460]; [this gene product] [HINT, IntAct; PMID 31278906, 31439792, 33053563, 33185189, 33468661, 33657413, 33944777, 35334231, 36087583, 36550129, 36564647, 37635352]; TICAM2 [HINT, Lit-BM-17; PMID 17258210, 26592460]

Intercellular roles and location: intracellular
SIGNOR pathways: Toll like receptors

Target: SARM1
Identifier: Q6SZW1
Protein name: NAD(+) hydrolase SARM1